# ZNF384 (zinc finger protein 384)

Organism: Homo sapiens
Source: CollecTRI
Content: signed transcription factor to target gene interactions collected from curated and text-mined resources

Activated targets (1):
- MMP1 (matrix metallopeptidase 1): SIGNOR; PMID 10669742

Repressed targets (2):
- BGLAP (bone gamma-carboxyglutamate protein): ExTRI, GEREDB; PMID 12023967
- RUNX2 (RUNX family transcription factor 2): GEREDB; PMID 12023967

Targets with no sign in the literature, counted as activated by default (22):
- GFAP (glial fibrillary acidic protein): ExTRI; PMID 17161614
- WNT2 (Wnt family member 2): ExTRI; PMID 20945354
- IL4 (interleukin 4): ExTRI; PMID 12709020
- EFNB2 (ephrin B2): ExTRI; PMID 15875024
- ALB (albumin): ExTRI; PMID 14561216
- NPTX1 (neuronal pentraxin 1): ExTRI; PMID 12167713
- IFNG (interferon gamma): ExTRI; PMID 20056579
- TNFSF11 (TNF superfamily member 11): ExTRI; PMID 22307584
- MMP13 (matrix metallopeptidase 13): ExTRI, GEREDB, NTNU curated; PMID 16868967
- HES1 (hes family bHLH transcription factor 1): ExTRI; PMID 21710493
- SP1 (Sp1 transcription factor): ExTRI; PMID 19429913
- AFP (alpha fetoprotein): ExTRI; PMID 1718972
- PDLIM7 (PDZ and LIM domain 7): ExTRI; PMID 21710493
- SDC4 (syndecan 4): ExTRI; PMID 24558194
- GSTA2 (glutathione S-transferase alpha 2): ExTRI; PMID 14561216
- BDNF (brain derived neurotrophic factor): ExTRI; PMID 23485013
- ADAMTS4 (ADAM metallopeptidase with thrombospondin type 1 motif 4): ExTRI; PMID 23602832
- COL1A1 (collagen type I alpha 1 chain): HTRI; PMID 19429913
- KDR (kinase insert domain receptor): ExTRI; PMID 18164591
- PTH (parathyroid hormone): ExTRI; PMID 9581872
- CDKN2A (cyclin dependent kinase inhibitor 2A): HTRI; PMID 19340300
- TNF (tumor necrosis factor): ExTRI; PMID 12061770, 18277865
